Automatic matches of the figure's words to Homo sapiens gene names (unchecked): B2M, MEX3B, IRF1, SOCS1, STAT1, PIAS4, PTPN2, JAK1, JAK2, APLNR, IFNGR1, IFNGR2

Caption: HLA genes HLA-A, HLA-B, and HLA-C encode the MHC class I proteins that present intracellular peptides on the cell surface to T cell receptors (TCRs) and require B2M for stabilization on the cell surface. IFN-γ, which can be released by activated T cells, binds IFNGR1/2 on tumors, which triggers JAK-STAT signaling that activates IFN response genes, including IRF1, which induces the transcription of other genes to increase the surface expression of PD-L1 and MHC molecules. Genomic mechanisms of checkpoint blockade response include upregulation of IFN-γ response gene expression,, loss of protein tyrosine phosphatase non-receptor type 2 (PTPN2), and germline HLA heterozygosity. Conversely, genomic pathways of resistance include B2M loss,–, somatic HLA loss of heterozygosity, reduced HLA gene expression, increased expression of MEX3B, IFNGR1/2 or IRF1copy-number loss, JAK1/2 inactivation,,, APLNR (apelin receptor) loss, and amplification of negative regulators of the IFN-γ pathway, including SOCS1 (suppressor of cytokine signaling 1) and PIAS4 (protein inhibitor of activated STAT4). Credit: Debbie Maizels/Springer Nature
Paper: Genomic correlates of response to immune checkpoint blockade. Tanya E. Keenan, et al. Nat Med. 2019 Mar;25(3):389-402. PMC6599710, F2
Pathway figure: Genomic correlates of response to immune checkpoint blockade
